Text mining of the figure suggests these Homo sapiens genes: TBK1, IRF3, IRF7, MYD88
Text mining of the figure suggests these Mus musculus genes: Tbk1, Irf3, Irf7, Myd88

Caption: Regulatory model of VP4 in antiviral signaling in grass carp. Upon GCRV infection, GCRV-II major outer capsid VP4 enters into cytoplasm via early endosome and lysosome. VP4 targets RIG-I and GRP78 and results in different responses to suppress antiviral immunity and facilitate GCRV replication. VP4 interacts with CARD domain and RD domain of RIG-I in cytoplasm. After association with VP4, K48-linked ubiquitination of RIG-I is enhanced leading to RIG-I degradation. Consequently, signal transductions from RIG-I to downstream adaptors IPS-1 and STING are inhibited. Furthermore, VP4 restrains expression and phosphorylation of IRF3 and the subsequent signals of IFNs and NF-κB. VP4 binds GRP78 to activate ER stress via PERK-eIF2α mediated unfolded protein response. Meanwhile, dissociative VP4 protein also triggers MyD88-dependent TLR signaling pathway and induces production and phosphorylation of IRF7 and subsequent IFN secretion.
Paper: Grass Carp Reovirus Major Outer Capsid Protein VP4 Interacts with RNA Sensor RIG-I to Suppress Interferon Response. Hang Su, et al. Biomolecules. 2020 Apr;10(4):560. PMC7226501, F8
Pathway figure: Regulatory model of VP4 in antiviral signaling in grass carp
